Serpina3n: innate immunity interactions
Curated in InnateDB. Organism: Mus musculus.

- GZMB interacts with Serpina3n (physical association). comigration in sds page, PMID 17015688
- Serpina3n interacts with Ppp2ca (physical association). pull down, fibroblast, embryonic fibroblast cell line, PMID 17163575